Curated chemical-gene interactions, Comparative Toxicogenomics Database
Organism: Rattus norvegicus

The compound results in increased expression of mRNA:
- Aldh1a1, Bcam, Bmp2, Bmp4, Camk2g, Cox4i2, Cplx1, Dpysl3, Efna5, Eln, Fgf10, Fgfr2, Fmod, Gabrb3, Ggcx, Gpnmb, Gstm2, Hapln1, Hyou1, Ibsp, Idi1, Insig1, Khdrbs2, Ldlr, Lgals7, Lmna, Mapt, Mbp, Msmo1, Msx1, Msx2, Mvk, Mybpc1, Nfix, Nr2f1, Ntrk1, Omd, P3h1, Pik3r1, Pou3f3, Ppp1r17, Rab38, Sema6c, Slc6a4, Smpd3, Sparc, Srpx, Tnmd, Tspan8, Ttr, Wif1, Wnt4, Wnt5a (PMID 21058326)

The compound results in decreased expression of mRNA:
- Abcg1, Adh1c, Ago1, Akap9, Atrx, Bod1l1, Cdh22, Crebbp, Dpysl3, Gsk3b, H4c8, Il6st, Ilf3, Ncam1, Nfix, Nucks1, Ppp1r12a, Shh, Smarca4, Tmod2, Tst, Vof16 (PMID 21058326)

The compound affects the expression of mRNA:
- Rnd2, Tst (PMID 21058326)

Compound: chlorcyclizine (MeSH C084597)
